Regulon: ModE regulon
Organism: Moritella sp. PE36
Source: RegPrecise 3
Regulator type: Transcription factor
Regulation mode: repressor (activator)
Size: 3 genes in 1 operons
Method: comparative genomics reconstruction; positions are relative to the first gene's start codon
Biological process: Molybdenum homeostasis
Effector: Molybdate
Regulator family: ModE
Regulator locus tag: PE36_17140
Regulog: ModE - Psychromonadaceae/Aeromonadales

Regulated operons:
Operon modA-modB-modC
  Site: ATCGATATATAGCTTACTATACAGCGCT at -75 (score 5.7)
  modA (PE36_17160): Molybdate ABC transporter, substrate-binding protein
  modB (PE36_17165): Molybdate ABC transporter, permease protein
  modC (PE36_17170): Molybdate ABC transporter, ATP-binding protein
